Data on one enzyme class from the literature (BRENDA) (part 1 of 2)
Reaction: Cypridina luciferin + O2 = Oxidized Cypridina luciferin + CO2 + hnu

Tsuji, F.I. Cypridina luciferin and luciferase (1978), Methods Enzymol., 57, 364-372.
Organisms: Vargula hilgendorfii
Natural substrates and products: Cypridina luciferin + O2 -> oxidized Cypridina luciferin + CO2 + hv
Metals and ions: evidence that luciferase requires a divalent metal ion, possibly calcium for activity
Source tissue: whole body
pH optimum: 7.1
Storage: -15°C, distilled water

Tsuji, F.I.; Lynch, R.V.; Stevens, C.L. Some properties of luciferase from the bioluminescent crustacean, Cypridina hilgendorfii (1974), Biochemistry, 13, 5204-5209.
Organisms: Vargula hilgendorfii
Natural substrates and products: Cypridina luciferin + O2 -> oxidized Cypridina luciferin + CO2 + hv
Inhibitors (-): alpha,alpha'-dipyridyl (slight inhibition); not inhibited by N-ethylmaleimide, N-methylmaleimide, iodoacetamide and p-chloromercuribenzoate; Sodium azide (slight inhibition); sodiumdodecylsulfate (approx. 1 mM, complete inactivation)
Subunits: x * 11500, SDS-PAGE; x * 13700, possibly a hexamer, amino acid analysis; x * 10000, equilibrium sedimentation
Molecular weight: 10000 Da (x * 10000, equilibrium sedimentation); 11500 Da (x * 11500, SDS-PAGE); 13700 Da (x * 13700, possibly a hexamer, amino acid analysis); 68000 Da (gel filtration, equilibrium sedimentation)
pH range: 5.6-8.2

Cormier, M.J.; Crane, J.M.; Nakano, Y. Evidence for the identity of the luminescent systems of Porichthys porosissimus (fish) and Cypridina hilgendorfii (crustacean) (1967), Biochem. Biophys. Res. Commun., 29, 747-752.
Organisms: Porichthys porosissimus
Substrates and products: Cypridina luciferin + O2 -> oxidized Cypridina luciferin + CO2 + hv
Source tissue: dermis

Stone, H. The enzyme catalyzed oxidation of Cypridina luciferin (1968), Biochem. Biophys. Res. Commun., 31, 386-391.
Organisms: Cypridina sp.
Substrates and products: Cypridina luciferin + O2 -> oxidized Cypridina luciferin + CO2 + hv

Tsuji, F.I.; DeLuca, M.; Boyer, P.D.; Endo, S.; Akutagawa, M. Mechanism of the enzyme-catalyzed oxidation of Cypridina and firefly luciferins studied by means of 17O2 and H218O1 (1977), Biochem. Biophys. Res. Commun., 74, 606-613.
Organisms: Vargula hilgendorfii
Reaction and mechanism: Cypridina luciferin + O2 = oxidized Cypridina luciferin + CO2 + hnu (light, mechanism)
Natural substrates and products: Cypridina luciferin + O2 -> oxidized Cypridina luciferin + CO2 + hv

Toya, Y.; Nakatsuka, S.; Goto, T. Structure of cypridina biluceferyl, a dimer of cypriidna luciferyl radical having bioluminescent activity (1985), Tetrahedron Lett., 26, 239-242.
Organisms: Vargula hilgendorfii
Natural substrates and products: Cypridina luciferin + O2 -> oxidized Cypridina luciferin + CO2 + hv
Substrates and products: Cypridina luciferin + O2 -> oxidized Cypridina luciferin + CO2 + hv (very low bioluminescence rate with biluciferyl)

Shimomura, O.; Johnson, F.H.; Masugi, T. Cypridina bioluminescence: light-emitting oxyluciferin-luciferase complex (1969), Science, 13, 1299-1300.
Organisms: Vargula hilgendorfii
Substrates and products: Cypridina luciferin + O2 -> oxidized Cypridina luciferin + CO2 + hv (Cypridina luciferin is [3-[3,7-dihydro-6-(1H-indol-3-yl)-2-[(S)-1-methyl-6-propyl]-3-oxoimidazo[1,2-a]pyrazin-8-yl]propyl]guanidine, equimolar complex of oxyluciferin with luciferase in an excited state is the light-emitter of Cypridina bioluminescence); luciferin + O2 <=> oxidized luciferin + CO2 + hnu
KM: 0.0005 mM for Luciferin
kcat: 26.7 s-1 for Cypridina luciferin
Molecular weight: 52000-57000 Da (determination of diffusion and sedimentation constant, gel filtration, sedimentation equilibrium)
Temperature optimum: 25 °C (assay at)

Maeda, Y.; Ueda, H.; Kazami, J.; Kawano, G.; Suzuki, E.; Nagamune, T. Engineering of functional chimeric protein G-Vargula luciferase (1997), Anal. Biochem., 249, 147-152.
Organisms: Vargula hilgendorfii
Substrates and products: Cypridina luciferin + O2 -> oxidized Cypridina luciferin + CO2 + hv
Cloning: expression of a chimeric protein G-luciferase enzyme in COS-1 and CHO cells

Inouye, S. Fusions to imidazopyrazinone-type luciferases and aequorin as reporters (2000), Methods Enzymol., 326, 165-174.
Organisms: Vargula hilgendorfii
Substrates and products: Cypridina luciferin + O2 -> oxidized Cypridina luciferin + CO2 + hv
Localisation: extracellular
Cloning: expression in Escherichia coli and mammalian cells

Otsuji, T.; Okuda-Ashitaka, E.; Kojima, S.; Akiyama, H.; Ito, S.; Ohmiya, Y. Monitoring for dynamic biological processing by intramolecular bioluminescence resonance energy transfer system using secreted luciferase (2004), Anal. Biochem., 329, 230-237.
Organisms: Vargula hilgendorfii
Source tissue: culture supernatant
Application: analysis (intramolecular bioluminescence resonance energy transfer system consisting of a fusion protein of the enzyme and enhanced yellow fluorescent protein for investigating peptide processing in living cells)

Nakajima, Y.; Kobayashi, K.; Yamagishi, K.; Enomoto, T.; Ohmiya, Y. cDNA cloning and characterization of a secreted luciferase from the luminous Japanese ostracod, Cypridina noctiluca (2004), Biosci. Biotechnol. Biochem., 68, 565-570.
Organisms: Cypridina noctiluca
Substrates and products: 1-{3-[6-(1H-indol-3-yl)-2-(1-methylpropyl)-3-oxo-3,7-dihydroimidazo[1,2-a]pyrazin-8-yl]propyl}guanidine + O2 -> N-[3-(3-carbamimidamidopropyl)-5-(1H-indol-3-yl)-1,4-dihydropyrazin-2-yl]-2-methylbutanamide + CO2 + hn
KM: 0.03 mM for 1-{3-[6-(1H-indol-3-yl)-2-(1-methylpropyl)-3-oxo-3,7-dihydroimidazo[1,2-a]pyrazin-8-yl]propyl}guanidine (pH 7.4)
Source tissue: culture supernatant
Subunits: x * 61415, deduced from gene sequence
Molecular weight: 61415 Da (x * 61415, deduced from gene sequence)
pI: 4.9 (calculated)
Thermal stability: 37 °C (53 h, 50% residual activity)
Application: biotechnology (use of enzyme as a potent secreted reporter)

Yamagishi, K.; Enomoto, T.; Ohmiya, Y. Perfusion-culture-based secreted bioluminescence reporter assay in living cells (2006), Anal. Biochem., 354, 15-21.
Organisms: Cypridina noctiluca
Substrates and products: Cypridina luciferin + O2 -> oxidized Cypridina luciferin + CO2 + hv
Cloning: expressed in Rat-1 fibroblasts

Wu, C.; Kawasaki, K.; Ogawa, Y.; Yoshida, Y.; Ohgiya, S.; Ohmiya, Y. Preparation of biotinylated Cypridina luciferase and its use in bioluminescent enzyme immunoassay (2007), Anal. Chem., 79, 1634-1638.
Organisms: Cypridina noctiluca
Substrates and products: Cypridina luciferin + O2 -> oxidized Cypridina luciferin + CO2 + hv
Molecular weight: 63000 Da (biotin-CLuc, SDS-PAGE)
Thermal stability: 4 °C (The biotinylated luciferase is stable when stored at 4°C.)
Storage: 4°C, PBS buffer containing 0.1 M potassium phosphate (pH 7.2) and 0.15 M NaCl, 2 months, without significant loss of activity
Cloning: expressed in Saccharomyces cerevisiae
Purification: Ni affinity column chromatography, SA beads column chromatography, monomeric avidin column chromatography, and TSK G300SW gel filtration

Wu, C.; Kawasaki, K.; Ohgiya, S.; Ohmiya, Y. Syntheses and evaluation of the bioluminescent activity of (S)-Cypridina luciferin and its analogs (2006), Tetrahedron Lett., 47, 753-756.
Organisms: Vargula hilgendorfii
Substrates and products: (S)-Cypridina luciferin I + O2 -> oxidized S-Cypridina luciferin I + CO2 + hv; DL-Cypridina luciferin + O2 -> oxidized DL-Cypridina luciferin + CO2 + hv

Kanjou, N.; Nagao, A.; Ohmiya, Y.; Ohgiya, S. Yeast mutant with efficient secretion identified by a novel secretory reporter, Cluc (2007), Biochem. Biophys. Res. Commun., 358, 429-434.
Organisms: Cypridina noctiluca
Localisation: extracellular
Cloning: expression in Saccharomyces cerevisiae
Application: analysis (use of enzyme as a reporter in a screening system of Saccharomyces cerevisiae to improve secretion efficiency in yeast)

Wu, C.; Suzuki-Ogoh, C.; Ohmiya, Y. Dual-reporter assay using two secreted luciferase genes (2007), Biotechniques, 42, 290,292.
Organisms: Cypridina noctiluca
Cloning: expression in NIH 3T3 cell
Application: analysis (dual reporter assay using one luciferase for monitoring gene expression and a second as an internal control, based on secreted luciferases from Cypridina noctiluca and Gaussia princeps that do not require lysis or special equipment. The assay can be carried out sequentially, the activities are high and can be measured in a small volume and a simple procedure. Development of a one-tube reporter assay for the two enzymes)

Inouye, S.; Sahara, Y. Soluble protein expression in E. coli cells using IgG-binding domain of protein A as a solubilizing partner in the cold induced system (2008), Biochem. Biophys. Res. Commun., 376, 448-453.
Organisms: Cypridina noctiluca
Natural substrates and products: Cypridina luciferin + O2 -> ? (fusion enzyme + 10 mM luciferin (dissolved in ethanol in 30 mM Tris-HCl (pH 7.6) with 10 mM EDTA) with ATP (250 mM), CoA (250 microM), and MgCl2 (5 mM) in 100 mM Tris-HCl, pH 7.8; product: Cypridina luciferase fusion enzyme expressed in Escherichia coli is soluble but does not exhibit bioluminescence)
Variants: construction of a cold-induced expression vector (pCold-ZZ-VL vector) in Escherichia coli cells that consists of a histidine tag sequence for nickel chelate affinity purification, IgG-binding domain of Staphylococcuss aureus protein A (ZZ-domain) and multiple cloning sites, fusing Cypridina luciferase to the ZZ-domain results in expression by Escherichia coli of a soluble cytoplasm enzyme but it is not bioluminescent (in contrast to other luciferases fused to the ZZ-domain)
Cloning: Staphylococcus aureus ZZ-domain gene of protein A is amplified by PCR using pEZZ18 plasmid, the gene for Cypridina luciferase (obtained by PCR) is fused to the C-terminus of the ZZ-domain in the vector to give the expression vector pCold-ZZ-VL, the vector is then expressed in Escherichia coli BL21 grown in Luria-Bertani broth at 37°C
Purification: Escherichia coli cell culture with expression vector is cooled on ice-water bath, expression induced, incubation for 18 h at 15°C, cell concentration by centrifugation, solution in 50 mM Tris-HCl (pH 7.6) and 10 mM EDTA, disruption by sonication, centrifugation, SDS-PAGE
Application: molecular biology (construction of a cold-induced expression vector (pCold-ZZ-VL vector) in Escherichia coli cells that results in soluble bioluminescent fusion enzyme with binding ability to monoclonal antibodies, however, the Cypridina luciferase fusion enzyme is soluble but not bioluminescent (in contrast to other luciferases fused to the ZZ-domain of Staphylococcuss aureus protein A))

Wu, C.; Irie, S.; Yamamoto, S.; Ohmiya, Y. A bioluminescent enzyme immunoassay for prostaglandin E(2) using Cypridina luciferase (2009), Luminescence, 24, 131-133.
Organisms: Cypridina noctiluca
Natural substrates and products: Cypridina luciferin + O2 -> oxidized Cypridina luciferin + CO2 + hv (product: bioluminescence)
KM: 0.0016 mM for Cypridina luciferin (35 nM recombinant prostaglandin E2-luciferase diluted with 0.1 M Tris buffer (pH 7.4) containing 0.05% bovine serum albumin, 1 nM monoclonal anti-prostaglandin E2 antibody, incubation for 18 h, 4°C, in the dark, addition of 1 microM Cypridina luciferin in 0.1 M Tris-HCl buffer (pH 7.4) containing 0.3 M sodium ascorbate and 0.02 M Na2SO3 for bioluminescence reading)
Specific activity: recombinant luciferase exhibits 14% activity of wild-type Cypridina luciferase
Variants: conjugation of prostaglandin E2 to luciferase by producing the N-hydroxysuccinimidyl ester of prostaglandin E2 by reaction of N-hydroxysuccinimde and 1-ethyl-3-(dimethylaminopropyl)carbodiimide hydrochloride and conjugation of the ester to luciferase (ratio 18/1) in 0.1 M potassium phosphate buffer, pH 7.2, with 0.15 M NaCl for 13 h on ice
Purification: loading of recombinant prostaglandin E2 luciferase onto size-exclusion column, elution with 0.1 M potassium phosphate buffer, pH 7.2, and 0.15 M NaCl, fractions with bioluminescent activities (Cypridina luciferin solution, 0.1 M Tris-HCl, pH 7.4, 0.3 M sodium ascorbate, 0.2 M Na2SO3) are combined and stored at -30°C
Application: diagnostics (labeling of prostaglandin E2 with the bioluminescent enzyme Cypridina luciferase linked to monoclonal anti-prostaglandin E2 antibody as enzyme-linked immunosorbent assay (ELISA) system, detection of 7.8-500 pg/ml prostaglandin E2)

Michelini, E.; Cevenini, L.; Mezzanotte, L.; Roda, A. Luminescent probes and visualization of bioluminescence (2009), Methods Mol. Biol., 574, 1-13.
Organisms: Cypridina noctiluca
Natural substrates and products: Cypridina luciferin + O2 -> oxidized Cypridina luciferin + CO2 + hv (product: bioluminescence, maximum wavelength emission at 465 nm)
Application: diagnostics (Cypridina luciferase is used as bioluminescence reporter enzyme in yeast, bacterial, and mammalian cell-based assays, enzyme activity is measured with a luminometer by addition of native or synthetic luciferin, also known as Vargulin, 0.5 microM in 10 mM Tris-HCl, pH 7.4)

Wu, C.; Mino, K.; Akimoto, H.; Kawabata, M.; Nakamura, K.; Ozaki, M.; Ohmiya, Y. In vivo far-red luminescence imaging of a biomarker based on BRET from Cypridina bioluminescence to an organic dye (2009), Proc. Natl. Acad. Sci. USA, 106, 15599-15603.
Organisms: Cypridina noctiluca
Natural substrates and products: Cypridina luciferin + O2 -> oxidized Cypridina luciferin + CO2 + hv (product: conjugated enzyme exhibits bimodal bioluminescence spectrum at 460 nm and 675 nm, exhibits higher light intensity in mouse blood than unconjugated enzyme, far-red emission peak dominates in blood while the 460 nm peak dominates in buffers)
Variants: biotynilation of the enzyme by attachment of an Avi-tag of a 16-residue peptide to the C-terminus of the luciferase, conjugation to the indocyanine derivative HiLyte Fluor 647 hydrazine via the glycol-chains of the enzyme
Molecular weight: 200000 Da (SDS-PAGE, reduced antibody-avidin conjugate of the conjugated enzyme (FBP-IgG))
pH optimum: 6.5-8 (no difference in normalized bioluminescence spectra of conjugated enzyme in 100 mM sodium phosphate buffer (pH 6.5), 100 mM Tris-HCl buffer (pH 7.4) or 100 mM Tris-HCl buffer (pH 8) each containing 0.1 M NaCl)
Cloning: expression of human Delta-like protein (Dlk-1) antigen in HEK-293 cells, immunization of mice (BALB/c) with HEK293-Dlk-1 cells or with the expression vector that encodes full-length Dlk-1 cDNA
Purification: biotinylated enzyme is incubated with 1 microM sodium metaperiodate in 0.1 M sodium acetate buffer (pH 5.2), reaction stopped by glycerol addition, loading onto a size exclusion column, oxidized biotinylated enzyme eluted with the same buffer, pooling of bioluminescent fractions, concentration by ultrafree-0.5 centrifugal filter device, addition of 10 mM HiLyte Fluor 647 hydrazine in 0.1 M sodium acetate buffer (pH 5.2), after incubation loading onto a size-exclusion column, elution with 0.1 M potassium phosphate buffer (pH 7.2) containing 0.15 M NaCl. Treatment of human Delta-like protein (Dlk-1) antibody with 2-mercaptoethylamine (cleaving hinge-region disulfide bonds between heavy chains of antibody molecules) and conjugation of half antibodies to maleimide-activated avidin and purification on a size-exclusion column results in a 200 kDa conjugate
Application: diagnostics (far-red luminescence imaging technology to visualize tumor specific antigens on cell surfaces in vitro (human hepato-cellular carcinoma cell line Huh-7) and in living bodies (mice xenografted with human Delta-like protein-positive Huh-7 cells), based on a far-red fluorescent indocyanine derivative conjugated to biotinylated Cypridina luciferase linked to an anti-human Delta-like protein (Dlk-1) monoclonal antibody (embryonic antigens expressed on the surface of many cancer cells) via biotin-avidin interaction)

Tochigi, Y.; Sato, N.; Sahara, T.; Wu, C.; Saito, S.; Irie, T.; Fujibuchi, W.; Goda, T.; Yamaji, R.; Ogawa, M.; Ohmiya, Y.; Ohgiya, S. Sensitive and convenient yeast reporter assay for high-throughput analysis by using a secretory luciferase from Cypridina noctiluca (2010), Anal. Chem., 82, 5768-5776.
Organisms: Cypridina noctiluca
Variants: establishment and validation of a yeast reporter assay, for detection of endocrine disruptors and analysis of protein-protein interactions by the yeast two-hybrid system, using a secretory luciferase, Cypridina noctiluca luciferase CLuc, as an alternative to the conventional beta-galactosidase, the CLuc reporter assay in yeast is more sensitive and convenient than the conventional assay, determination of the transcriptional activity of hundreds of yeast promoter fragments, overview
Storage: -80°C, lyophilized Cypridina luciferin is stable for more than 1 year and the enzyme in acidic ethanol solution for at least 1 month

Tzertzinis, G.; Schildkraut, E.; Schildkraut, I. Substrate cooperativity in marine luciferases (2012), PLoS ONE, 7, e40099.
Organisms: Cypridina noctiluca
Substrates and products: Cypridina luciferin + O2 -> oxidized Cypridina luciferin + CO2 + hv (luciferase reaction catalyzed by CLuc is first order with respect to their luciferin. The rate of light generation by CLuc is linear with respect to the concentration of its substrate, Cypridina luciferin)
pH optimum: 7.5 (assay at)
Application: molecular biology (Renilla and Cypridina luciferases should be more appropriate tools for applications requiring the detection of small amounts of substrate as in small molecule detection assays because RLuc and CLuc respond to their luciferin concentration in a linear non-cooperative manner)

Morita, N.; Haga, S.; Ohmiya, Y.; Ozaki, M. Long-term ex vivo and in vivo monitoring of tumor progression by using dual luciferases (2016), Anal. Biochem., 497, 24-26 .
Organisms: Cypridina noctiluca
Localisation: extracellular (the enzyme is secreted)
Variants: concept of tumor monitoring using dual luciferases, construction of the expression vector, and evaluation of tumor monitoring systems using dual luciferases from Cypridina noctiluca and firefly Photinus pyralis, overview. The enzymes are expressed in human breast cancercells MDA-MB-231, followed by inoculatin of the MDA-MB-231/FIC cell suspension subcutaneously into the back of 6-week-old male nude mice lacking T-cell function (BALB/cAJcl-nu/nu). The expressed CLuc is secreted into the blood from the cells and circulates in the living body. The blood containing CLuc can be drawn by using glass micro-hematocrit capillary tubes or a syringe
Application: analysis (the secreted Cypridina luciferase (CLuc) is used as an ex vivo indicator to continuously monitor tumor progression. On the other hand, the non-secreted firefly luciferase is used as an in vivo indicator to analyze the spatial distribution of the tumor at suitable time points indicated by CLuc. Tumor monitoring systems using dual luciferases are available, allowing long-term bioluminescence imaging under minimal stress for the experimental animals, e.g. BALB/cAJcl-nu/nu mice. Continuous non-invasive measurement of CLuc activity for tumor growth allows us to determine a suitable time to assess tumor spatial distribution and growth, thereby, reducing the animal stress and the experimental cost)

Chase, A. Activity and inhibition of Cypridina luciferase quantitative measurement, analysis of inhibition by urea, and some effects of sodium and potassium ions (2015), Biolumin. Progr., 2015, 115-136 .
Organisms: Cypridina sp.
Natural substrates and products: Cypridina luciferin + O2 -> oxidized Cypridina luciferin + CO2 + hv
Substrates and products: evaluation of a method of measuring activity of Cypridina luciferase under conditions which minimize complicating with a relatively simple photoelectric light integrator, detailed overview
Metals and ions: K+ (activates the enzyme by about 50% at higher pH values); Na+ (activates the enzyme by about 50% at lower pH values)
Inhibitors (-): Urea (at 5.0 M urea, the half-time of the enzyme is 45 min, at 6.0 M urea 8 min, and at 7.5 M urea, the enzyme is inactivated within 1 min. r´Reversible, non-competitive inhibition of the luciferase activity occurs at concentrations up to 1.5 M)
KM: Michaelis-Menten kinetics
pH optimum: 6.8 (assay at)
Temperature optimum: 26 °C (assay at)

Tsuji, F.; Haneda, Y. Chemistry of the luciferases of Cypridina hilgendorfii and Apogon ellioti (2015), Biolumin. Progr., 2015, 137-149 .
Organisms: Apogon ellioti, Vargula hilgendorfii
Natural substrates and products: Cypridina luciferin + O2 -> oxidized Cypridina luciferin + CO2 + hv [Vargula hilgendorfii, Apogon ellioti]
Inhibitors (-): Cypndina gamma-globulin (Cypridina luciferase is completely inhibited by a rabbit antibody to Cypridina luciferase) [Vargula hilgendorfii]; Apogon luciferase is not inhibited by a rabbit antibody to Cypridina luciferase [Apogon ellioti]
KM: Michaelis-Menten kinetics [Vargula hilgendorfii, Apogon ellioti]
kcat: 0.0147 s-1 for Cypridina luciferin (pH 6.8, 26°C) [Vargula hilgendorfii]; 0.0152 s-1 for Cypridina luciferin (pH 6.8, 26°C) [Apogon ellioti]
Source tissue: photogenic organ [Vargula hilgendorfii, Apogon ellioti]
Storage: Cypridina luciferase occasionally loses almost all of its activity when chromatographed through the 90-cm Sephadex column, irrespective of whether the column is newly poured or has been used for a period. The loss also occurs with both newly dissolved and old solutions of Cypridina luciferase [Vargula hilgendorfii]; purified native Apogon luciferase gradually loses activity on standing in the cold over a period of weeks [Apogon ellioti]
Purification: native enzyme by fractional precipitation with acetone and ammonium sulfate, and dialysis, followed by gel filtration [Vargula hilgendorfii]; native enzyme from photogenic organs by fractional precipitation with acetone and ammonium sulfate, and dialysis, followed by gel filtration [Apogon ellioti]

Yasuno, R.; Mitani, Y.; Ohmiya, Y. Effects of N-glycosylation deletions on Cypridina luciferase activity (2018), Photochem. Photobiol., 94, 338-342 .
Organisms: Cypridina noctiluca
Function: malfunction (Producibility and relative specific activity are apparently reduced in Cluc mutated in the phosphorylation sites, although the thermostability and secretion efficiency are not affected. Defects in the glycosylation modification are not related to secretion process and stability of the protein)
Localisation: extracellular (the enzyme is secreted)
Post-translational modification: glycoprotein (the enzyme has two N-glycosylation sites with the consensus sequence for N-glycosylation (Asn-X-Ser/Thr). The producibility and relative specific activity are apparently reduced in Cluc mutated in the phosphorylation sites, although the thermostability and secretion efficiency are not affected. N-glycosylation modifications and the proper amino acid sequence of the N-glycan binding sites of Cluc are required for the complete protein folding to form a stable catalytic center, for the proper conformation of substrate-protein interaction residues, or for both. Defects in the glycosylation modification are not related to secretion process and stability of the protein)
Variants: wild-type and mutant enzymes show similar secretion efficiencies, and thermostabilities at 25-37°C, overview; N182D (site-directed mutagenesis, mutation of a residue involved in a phoshorylation site, the mutant enzyme behaves similar compared to the wild-type); N182D/N404D (site-directed mutagenesis, mutation of a residue involved in a phoshorylation site, the mutant shows over slightly increased protein accumulation compared to the wild-type); N182D/S406A (site-directed mutagenesis, mutation of a residue involved in a phoshorylation site, the mutant shows over slightly increased protein accumulation compared to the wild-type); N404D (site-directed mutagenesis, mutation of a residue involved in a phoshorylation site, the mutant enzyme behaves similar to the wild-type); S406A (site-directed mutagenesis, mutation of a residue involved in a phoshorylation site, the mutant shows increased protein accumulation compared to the wild-type); T184A (site-directed mutagenesis, mutation of a residue involved in a phoshorylation site, the mutant shows increased protein accumulation compared to the wild-type); T184A/N404D (site-directed mutagenesis, mutation of a residue involved in a phoshorylation site, the mutant shows over 2.5fold increased protein accumulation compared to the wild-type); T184A/S406A (site-directed mutagenesis, mutation of a residue involved in a phoshorylation site, the mutant shows over slightly increased protein accumulation compared to the wild-type)
Subunits: x * 60000, mature enzyme Cluc, SDS-PAGE
pH optimum: 7.4 (assay at)
Temperature optimum: 37 °C (assay at)
Cloning: recombinant expression of wild-type and mutant enzymes in COS-1 cells and in Pichia pastoris strain GS115

Mitani, Y.; Oshima, Y.; Mitsuda, N.; Tomioka, A.; Sukegawa, M.; Fujita, M.; Kaji, H.; Ohmiya, Y. Efficient production of glycosylated Cypridina luciferase using plant cells (2017), Protein Expr. Purif., 133, 102-109 .
Organisms: Cypridina noctiluca
Natural substrates and products: Cypridina luciferin + O2 -> oxidized Cypridina luciferin + CO2 + hv
Substrates and products: Vargula hilgendorfii luciferin + O2 -> oxidized Vargula hilgendorfii luciferin + CO2 + hv (native or recombinant substrate protein)
KM: Michaelis-Menten kinetics; 0.00028 mM for Cypridina luciferin (recombinant enzyme, pH and temperature not specified in the publication); 0.00045 mM for Vargula hilgendorfii luciferin (recombinant enzyme, recombinant substrate, pH and temperature not specified in the publication); 0.00052 mM for Vargula hilgendorfii luciferin (recombinant enzyme, native substrate, pH and temperature not specified in the publication)
Localisation: extracellular (the enzyme Cluc contains a secretion signal peptide, which results in efficient secretion and folding of Cluc)
Post-translational modification: glycoprotein (glycosylation pattern analysis using LCMS/MS. In the recombinnat enzyme, two potential N-glycosylation sites are modified with plant-type oligosaccharide chains. Partial deglycosylation (trimming) of recombinant Cluc by beta-N-acetylhexosaminidase, HexNAc residues at the non-reducing termini of glycopeptides (Pronase E-digested) are completely eliminated at both glycosylation sites after beta-N-acetylhexosaminidase treatment (at Asn182 and Asn404). The glycan compositions after treatment displays trimannosyl cores (Hex3HexNAc2)+/-Fuc+/-Xyl. Specifically, because the trimannosyl core is fully occupied by Fuc and Xyl on Asn404, only a single signal corresponding to the trimannosyl core +Fuc +Xyl remains after treatment. This glycan-trimmed recombinant protein still exhibits nearly the same level of activity as the unmodified glycoprotein)
Variants: for large scale enzyme production, a simple production procedure is established using plant cell cultures. The plant cell culture tobacco BY-2 efficiently secretes luciferase, which is easily purified using a simple one-step ion-exchange chromatography method. The production yield is 20-30 mg of luciferase per liter of culture medium. The method offers a cost-effective production for Cypridina luciferase
Subunits: x * 61000, recombinnat glycolysated enzyme, SDS-PAGE
Cloning: recombinant expression from vector p35SHSPG in Nicotiana benthamiana BY-2 cells, luciferase is efficiently secreted from cells with its native signal peptide, two potential N-glycosylation sites are modified with plant-type oligosaccharide chains. Recombinant expression of the enzyme in Arabidopsis thaliana roots in the cell wall of intact cells and the apoplast of plasmolyzed cells but not in the protoplasm. Cluc contains its own secretion signal peptide, which results in efficient secretion and folding of Cluc
Purification: recombinant secreted enzyme from Nicotiana benthamiana BY-2 cell medium by ultrafiltration, buffer exchange gel filtration, anion exchange chromatography, and dialysis
Application: analysis (Cypridina noctiluca luciferase is utilized for biochemical and molecular biological applications, including bioluminescent enzyme immunoassays, far-red luminescence imaging, and high-throughput reporter assays); molecular biology (Cypridina noctiluca luciferase is utilized for biochemical and molecular biological applications, including bioluminescent enzyme immunoassays, far-red luminescence imaging, and high-throughput reporter assays)

Schramm, S.; Al-Handawi, M.B.; Karothu, D.P.; Kurlevskaya, A.; Commins, P.; Mitani, Y.; Wu, C.; Ohmiya, Y.; Naumov, P. Mechanically assisted bioluminescence with natural luciferase (2020), Angew. Chem. Int. Ed. Engl., 59, 16485-16489 .
Organisms: Vargula hilgendorfii
Natural substrates and products: Cypridina luciferin + O2 -> oxidized Cypridina luciferin + CO2 + hv
Application: molecular biology (luciferases can be used as light-emissive reporters of mechanoenzymatic reaction. The light emitted by a bioluminescent reaction can be used to directly monitor the progress of a mechanoenzymatic reaction without sampling)

Mitani, Y.; Yasuno, R.; Kihira, K.; Chung, K.; Mitsuda, N.; Kanie, S.; Tomioka, A.; Kaji, H.; Ohmiya, Y. Host-dependent producibility of recombinant Cypridina noctiluca luciferase with glycosylation defects (2022), Front. Bioeng. Biotechnol., 10, 774786 .
Organisms: Cypridina noctiluca
Natural substrates and products: Cypridina luciferin + O2 -> oxidized Cypridina luciferin + CO2 + hv
Post-translational modification: glycoprotein (N-glycosylation sites: T184 and N404)
Variants: T184A/N404D (both N-glycosylation sites are mutated and lost)
Cloning: recombinant mutant enzyme lacking N-glycosylation motifs is produced using Expi293F cells, silkworms, and tobacco BY-2 cells. The relative activity of the produced Dmt CLucEX is almost the same as that of the wild-type CLucEX, whereas recombinant CLuc deficient in N-glycosylation binding sites (Dmt CLucCO) is approximately 20% of that of wild-type CLucCO. In the case of the silkworm system, the relative activity of mutant CLuc purified using only anti-FLAG affinity gel is 25% of that of wild-type CLucSW. However, further purification reveals that approximately 75% of the FLAG purified recombinant protein is aggregated and its enzyme activity is lost. In the BY-2 cells, attempt to express Dmt CLucBY result in no recombinant protein production despite the use of 4 independent transgenic callus clones. The productivity of CLuc mutated in the N-glycosylation sites differs depending on the expression host
Application: analysis (the thermostable enzyme can be used for various research applications, including in vivo imaging and high throughput reporter assays); molecular biology (the thermostable enzyme can be used for various research applications, including in vivo imaging and high throughput reporter assays)

Enzyme: EC 1.13.12.6: Cypridina-luciferin 2-monooxygenase.
Class: Oxidoreductases > Acting on single donors with incorporation of molecular oxygen (oxygenases) > With incorporation of one atom of oxygen (internal monooxygenases or internal mixed-function oxidases)
Synonyms: Apogon luciferase, Apogon luciferase 1, CLase, CLuc, Cypridina luciferase, Cypridina luciferin 2-monooxygenase, Cypridina noctiluca luciferase, Cypridina-type luciferase, Fbp, FBP-IgG, luciferase (Cypridina luciferin), PGE2-luciferase, Vargula luciferase
Tsuji 1978, Protein: sea firefly, marine ostracod crustacean
Cormier 1967, Protein: fish obtained from the gulf of mexico
Maeda 1997, Protein: also called Vargula hilgendorfii
Inouye 2000, Protein: P17554 (formerly Cypridina hilgendorfii)
Otsuji 2004, Protein: formerly Cypridina hilgendorfii
Nakajima 2004, Protein: CnL (Q75R40)
Yamagishi 2006, Names used: CLuc; Cypridina noctiluca luciferase
Wu 2007a, Names used: CLuc; Cypridina luciferase
Wu 2006, Names used: Cypridina luciferase
Inouye 2008, Protein: sea-firefly
Inouye 2008, Names used: Cypridina luciferase; Vargula luciferase
Wu 2009a, Protein: sea-firefly
Wu 2009a, Names used: Cypridina luciferase; PGE2-luciferase (recombinant luciferase conjugated with N-hydroxysuccinimidyl ester of prostaglandin E2)
Michelini 2009, Protein: sea-firefly
Michelini 2009, Names used: Cypridina luciferase
Wu 2009b, Protein: sea-firefly
Wu 2009b, Names used: CLuc; Cypridina luciferase; Fbp (biotinylated Cypridina luciferase conjugated to far-red fluorescent indocyanine derivative); FBP-IgG (conjugate of reduced monoclonal antibody to conjugated enzyme FBP)
Tochigi 2010, Names used: CLuc; Cypridina noctiluca luciferase
Tzertzinis 2012, Names used: CLuc
Morita 2016, Protein: CnL (Q75R40)
Morita 2016, Names used: CLuc; Cypridina luciferase
Chase 2015, Names used: Cypridina luciferase
Tsuji 2015, Names used: Apogon luciferase [Apogon ellioti]; Apogon luciferase 1 [Apogon ellioti]; Cypridina luciferase [Vargula hilgendorfii]
Yasuno 2018, Protein: CnL (Q75R40)
Yasuno 2018, Names used: CLuc; Cypridina luciferase
Mitani 2017, Protein: CnL (Q75R40)
Mitani 2017, Names used: CLuc; Cypridina luciferase
Schramm 2020, Protein: P17554
Mitani 2022, Protein: CnL (Q75R40)
Mitani 2022, Names used: CLuc; Cypridina noctiluca luciferase